Glycolysis in Coptis japonica (Japanese goldthread)

Class: Carbohydrate degradation

Sub-pathway: D-glyceraldehyde 3-phosphate from glycerone phosphate
Step 1 of 1: Triosephosphate isomerase, cytosolic, UniProt P21820, EC 5.3.1.1
  D-glyceraldehyde 3-phosphate = dihydroxyacetone phosphate [RHEA:18585]
  Location: Cytoplasm
